Automatic matches of the figure's words to Homo sapiens gene names (unchecked): TLR3, IRF3, CD4, CD14, IL1B

Caption: Anti-Inflammatory properties of SSRIs. (A) CNS-mediated mechanisms: SSRIs target microglial cells to impact through TLR4 and CD14, resulting in decreased inflammatory cytokines generation (IL-1ß and TNF-α) and reduced free radicals production. HPA-axis activation via alteration in cytokine network comes up with inflammation decrement. (B) Peripheral mechanisms: T-cell activation is inhibited by diminished antigen presentation of intestine-habitant DC. Circulating immune cells are also impressed; increasing cAMP in monocytes and macrophages brings about inflammatory cytokines drop. Generic immune cells were targeted through decreased pro-inflammatory cytokine gene expression, followed by subsidence in the NF-κB pathway activity and B-cell activation. Also, alleviating TLR3 activity with the inhibition of the IRF3 pathway leads to an inflammation drop. SSRIs directly affect T-cell by reducing TLR2/4 expression, a decline in IFN-γ generation, a rise in IL-10 production, and disturbance in their proliferation.
Paper: Selective serotonin reuptake inhibitors and inflammatory bowel disease; Beneficial or malpractice. Mohammad Reza Hatamnejad, et al. Front Immunol. 2022;13:980189. PMC9583131, F2
Pathway figure: Selective serotonin reuptake inhibitors and inflammatory bowel disease; Beneficial or malpractice
